Bioinformatics and miR-135a-3p gene profiling predicts p38 as a targeted signaling pathway
MicroRNA-135a-3p regulates angiogenesis and tissue repair by targeting p38 signaling in endothelial cells. Basak Icli, et al. FASEB J. 2019 Apr;33(4):5599-5614. PMC6436660, F3

Bioinformatics and miR-135a-3p gene profiling predicts p38 as a targeted signaling pathway. Gene ontology and GSEA predicted p38 MAPK signaling pathway to be the top regulated signaling network regulated by miR-135a-3p.

Text mining of the figure suggests these Homo sapiens genes: CPNE1, FADS1, KRTAP19-5, NOC4L, COMMD4, CCDC22, EXD3, USHBP1, GPSM1, OASL, WDR83, FAM124B, LYSMD2, NAXD, FDXR, KRI1, MZF1, ZNF768, GMPPA, PPT2, ZNF232, ZNF174, EIF2D, ZSCAN25, GMPPB, ACSF2, ZSCAN18, DHODH
